A KEGG ortholog group

Functional classification:
* KEGG Orthology (KO) > Brite Hierarchies > Protein families: metabolism > Protein phosphatases and associated proteins
* KEGG Orthology (KO) > Brite Hierarchies > Protein families: genetic information processing > Transcription machinery
* KEGG Orthology (KO) > Brite Hierarchies > Protein families: genetic information processing > Spliceosome
* Protein phosphatases and associated proteins > Protein serine/threonine phosphatases > Phosphoprotein phosphatases (PPPs) > Protein phosphatase-1 > PP1-interacting proteins (PIPs)
* Transcription machinery > Eukaryotic type > RNA polymerase II system > Other transcription-related factors > Transcription termination factor
* Spliceosome > Other splicing related proteins > Spliceosome associated proteins (SAPs) > Other SAPs

Name of this ortholog: splicing factor, proline- and glutamine-rich
KEGG ortholog K13219
Symbol: SFPQ, PSF

Genes in model organisms:
* Homo sapiens (human): SFPQ
* Mus musculus (house mouse): Sfpq
* Drosophila melanogaster (fruit fly): nonA-l, X:16361569..>16371547 nonA
* Caenorhabditis elegans (nematode): nono-1
* Rattus norvegicus (rat): Sfpq
* Danio rerio (zebrafish): sfpq

References:
* Kaneko S et al. The multifunctional protein p54nrb/PSF recruits the exonuclease XRN2 to facilitate pre-mRNA 3' processing and transcription termination. Genes Dev 21:1779-89 (2007) doi:10.1101/gad.1565207
* Bladen CL et al. Identification of the polypyrimidine tract binding protein-associated splicing factor.p54(nrb) complex as a candidate DNA double-strand break rejoining factor. J Biol Chem 280:5205-10 (2005) doi:10.1074/jbc.M412758200
